UDP-N-acetylglucosamine enolpyruvate (cpd02820) in ModelSEED biochemistry

formula C20H26N3O19P2, charge -3, mass 674.0; SMILES C=C(O[C@H]1[C@H](O)[C@@H](CO)O[C@H](OP(=O)([O-])OP(=O)([O-])OC[C@H]2O[C@@H](n3ccc(=O)[nH]c3=O)[C@H](O)[C@@H]2O)[C@@H]1NC(C)=O)C(=O)[O-]; InChIKey BEGZZYPUNCJHKP-DBYWSUQTSA-K

Synonyms: UDP-GlcNAc-enolpyruvate; UDP-GlcNAc-pyruvate enol ether; UDP-N-acetyl-3-(1-carboxyvinyl)-D-glucosamine; UDP-N-acetyl-3-(1-carboxyvinyl)-alpha-D-glucosamine; UDP-N-acetyl-3-O-(1-carboxyvinyl)-D-glucosamine; UDP-N-acetyl-3-O-(1-carboxyvinyl)-alpha-D-glucosamine; UDP-N-acetyl-3-O--1-carboxyvinyl-D-glucosamine; UDP-N-acetyl-alpha-D-glucosamine-3-O-pyruvate ether

KEGG C04631; MetaCyc UDP-ACETYL-CARBOXYVINYL-GLUCOSAMINE; ChEBI 68483; BiGG uaccg

Formed in:
- UDP-N-acetylglucosamine + Phosphoenolpyruvate <=> Phosphate + UDP-N-acetylglucosamine enolpyruvate (rxn00461, EC 2.5.1.7)
Consumed in:
- NADH + H+ + UDP-N-acetylglucosamine enolpyruvate => NAD + UDP-MurNAc (rxn02284, EC 1.1.1.158, 1.3.1.98)
- NADPH + H+ + UDP-N-acetylglucosamine enolpyruvate => NADP + UDP-MurNAc (rxn02285, EC 1.1.1.158, 1.3.1.98)